RHEA:65444: hexan-1-ol + butanoyl-CoA = hexyl butanoate + CoA

Left side:
- hexan-1-ol: CHEBI:87393; formula C6H14O, charge 0; SMILES CCCCCCO
- butanoyl-CoA [butyryl-CoA(4−)]: CHEBI:57371; formula C25H38N7O17P3S, charge -4; SMILES CCCC(=O)SCCNC(=O)CCNC(=O)[C@H](O)C(C)(C)COP(=O)([O-])OP(=O)([O-])OC[C@H]1O[C@@H](n2cnc3c(N)ncnc32)[C@H](O)[C@@H]1OP(=O)([O-])[O-]
Right side:
- hexyl butanoate [hexyl butyrate]: CHEBI:87559; formula C10H20O2, charge 0; SMILES CCCCCCOC(=O)CCC
- CoA [coenzyme A(4−)]: CHEBI:57287; formula C21H32N7O16P3S, charge -4; SMILES CC(C)(COP(=O)([O-])OP(=O)([O-])OC[C@H]1O[C@@H](n2cnc3c(N)ncnc32)[C@H](O)[C@@H]1OP(=O)([O-])[O-])[C@@H](O)C(=O)NCCC(=O)NCCS
Reaction SMILES (left to right): CCCCCCO.CCCC(=O)SCCNC(=O)CCNC(=O)[C@H](O)C(C)(C)COP(=O)([O-])OP(=O)([O-])OC[C@H]1O[C@@H](N2C=NC3=C2N=CN=C3N)[C@H](O)[C@@H]1OP(=O)([O-])[O-]>>CCCCCCOC(=O)CCC.CC(C)(COP(=O)([O-])OP(=O)([O-])OC[C@H]1O[C@@H](N2C=NC3=C2N=CN=C3N)[C@H](O)[C@@H]1OP(=O)([O-])[O-])[C@@H](O)C(=O)NCCC(=O)NCCS
Status: approved, chemically balanced.

Enzymes curated in Swiss-Prot (2 proteins, 1 organisms):
- Malus domestica (Apple) (Pyrus malus): AAT1GSA, Alcohol acyl transferase 1 allele GSa (A0A498KFL4; physiological direction left-to-right; experimental; PMID:24661745); AAT1RGA, Alcohol acyl transferase 1 allele RGa (Q64FJ6; physiological direction left-to-right; experimental; PMID:15955071, PMID:24661745)

Literature: PMID:19691320, PMID:24661745, PMID:15955071
